Cadmium (part 29 of 30)
Mus musculus, Comparative Toxicogenomics Database, MeSH D002104

- [Cadmium affects metabolic process] which results in increased abundance of 2-hydroxypentanoic acid, in Brain (PMID 34381081)
- [Cadmium affects metabolic process] which results in increased abundance of Retinyl Esters, in Brain (PMID 34381081)
- [Cadmium affects metabolic process] which results in increased abundance of tauromuricholic acid, in Intestines (PMID 35934034)
- [Cadmium affects metabolic process] which results in increased abundance of Tretinoin, in Brain (PMID 34381081)
- [Cadmium affects metabolic process] which results in increased abundance of Vitamin A, in Brain (PMID 34381081)
- [Cadmium affects metabolic process] which results in increased abundance of Xanthine, in Brain (PMID 34381081)
- Cadmium results in increased mitochondrial depolarization, in Thymocytes (PMID 23315796)
- Cyclosporine inhibits the reaction [Cadmium results in increased mitochondrial depolarization], in Thymocytes (PMID 23315796)
- Cadmium results in decreased mitochondrial DNA replication, in Kidney Tubules, Cell Line, Transformed, Mitochondria (PMID 28286268)
- Cadmium results in decreased mitochondrial DNA replication, in Brain, Mitochondria (PMID 34381081)
- Resveratrol inhibits the reaction [Cadmium results in decreased mitochondrial DNA replication], in Kidney Tubules, Cell Line, Transformed, Mitochondria (PMID 28286268)
- SIRT3 protein affects the reaction [Resveratrol inhibits the reaction [Cadmium results in decreased mitochondrial DNA replication]], in Kidney Tubules, Cell Line, Transformed, Mitochondria (PMID 28286268)
- [Cadmium Chloride results in increased abundance of Cadmium] which affects mitochondrial membrane, in Insulin-Secreting Cells, Cells, Cultured, Mitochondrial Membranes (PMID 33038468)
- [[Cadmium Chloride results in increased abundance of Cadmium] which affects mitochondrial membrane] which results in decreased abundance of Arachidonic Acid, in Insulin-Secreting Cells, Cells, Cultured, Mitochondrial Membranes (PMID 33038468)
- [[Cadmium Chloride results in increased abundance of Cadmium] which affects mitochondrial membrane] which results in decreased abundance of Fatty Acids, in Insulin-Secreting Cells, Cells, Cultured, Mitochondrial Membranes (PMID 33038468)
- [[Cadmium Chloride results in increased abundance of Cadmium] which affects mitochondrial membrane] which results in decreased abundance of Palmitic Acid, in Insulin-Secreting Cells, Cells, Cultured, Mitochondrial Membranes (PMID 33038468)
- [[Cadmium Chloride results in increased abundance of Cadmium] which affects mitochondrial membrane] which results in decreased abundance of stearic acid, in Insulin-Secreting Cells, Cells, Cultured, Mitochondrial Membranes (PMID 33038468)
- [[Cadmium Chloride results in increased abundance of Cadmium] which affects mitochondrial membrane] which results in increased abundance of Docosahexaenoic Acids, in Insulin-Secreting Cells, Cells, Cultured, Mitochondrial Membranes (PMID 33038468)
- [[Cadmium Chloride results in increased abundance of Cadmium] which affects mitochondrial membrane] which results in increased abundance of Linoleic Acid, in Insulin-Secreting Cells, Cells, Cultured, Mitochondrial Membranes (PMID 33038468)
- [[Cadmium Chloride results in increased abundance of Cadmium] which affects mitochondrial membrane] which results in increased abundance of Oleic Acid, in Insulin-Secreting Cells, Cells, Cultured, Mitochondrial Membranes (PMID 33038468)
- [[Cadmium Chloride results in increased abundance of Cadmium] which affects mitochondrial membrane] which results in increased abundance of palmitoleic acid, in Insulin-Secreting Cells, Cells, Cultured, Mitochondrial Membranes (PMID 33038468)
- [Cadmium Chloride results in increased abundance of Cadmium] which affects mitochondrial membrane organization, in Insulin-Secreting Cells, Cells, Cultured, Mitochondrial Membranes (PMID 33038468)
- [[Cadmium Chloride results in increased abundance of Cadmium] which affects mitochondrial membrane organization] which results in increased potassium ion transport, in Insulin-Secreting Cells, Cells, Cultured, Mitochondrial Membranes (PMID 33038468)
- [[Cadmium Chloride results in increased abundance of Cadmium] which affects mitochondrial membrane organization] which results in increased proton transmembrane transport, in Insulin-Secreting Cells, Cells, Cultured, Mitochondrial Membranes (PMID 33038468)
- 1,2-bis(2-aminophenoxy)ethane N,N,N',N'-tetraacetic acid acetoxymethyl ester inhibits the reaction [[Cadmium Chloride results in increased abundance of Cadmium] which affects mitochondrion localization], in Cerebral Cortex, Neurons, Cells, Cultured, Mitochondria (PMID 33617915)
- [Cadmium Chloride results in increased abundance of Cadmium] which affects mitochondrion localization, in Cerebral Cortex, Neurons, Cells, Cultured, Mitochondria (PMID 33617915)
- 1,2-bis(2-aminophenoxy)ethane N,N,N',N'-tetraacetic acid acetoxymethyl ester inhibits the reaction [[Cadmium Chloride results in increased abundance of Cadmium] which results in decreased mitochondrion organization], in Cerebral Cortex, Neurons, Cells, Cultured, Mitochondria (PMID 33617915)
- [[Cadmium Chloride results in increased abundance of Cadmium] which co-treated with Polystyrenes] results in decreased mitochondrion organization, in Lung, Mitochondria (PMID 37022104)
- [Cadmium Chloride results in increased abundance of Cadmium] which results in decreased mitochondrion organization, in Neurons, Cell Line, Tumor (PMID 30614199)
- [Cadmium Chloride results in increased abundance of Cadmium] which results in decreased mitochondrion organization, in Cerebral Cortex, Neurons, Cells, Cultured, Mitochondria (PMID 33617915)
- [Cadmium Chloride results in increased abundance of Cadmium] which results in decreased mitochondrion organization, in Liver, Cell Line, Mitochondria (PMID 34952138)
- [Cadmium Chloride results in increased abundance of Cadmium] which results in decreased mitochondrion organization, in Liver, Mitochondria (PMID 34952138)
- [Cadmium Chloride results in increased abundance of Cadmium] which results in decreased mitochondrion organization, in Lung, Mitochondria (PMID 37022104)
- Cadmium results in decreased mitochondrion organization, in Hippocampus, Mitochondria (PMID 36336035)
- Cadmium affects mitotic cell cycle process, in Skin, Fibroblasts, Cells, Cultured (PMID 27147508)
- [Cadmium affects mitotic cell cycle process] which results in decreased mitotic S phase, in Skin, Fibroblasts, Cells, Cultured (PMID 27147508)
- [Copper co-treated with Lead co-treated with Cadmium co-treated with Zinc co-treated with Mercury co-treated with Chromium co-treated with Manganese co-treated with Nickel] affects mitotic cell cycle process, in Epidermis, Cell Line (PMID 28035397)
- [[Copper co-treated with Lead co-treated with Cadmium co-treated with Zinc co-treated with Mercury co-treated with Chromium co-treated with Manganese co-treated with Nickel] affects mitotic cell cycle process] which results in decreased mitotic G1 phase, in Epidermis, Cell Line (PMID 28035397)
- [[Copper co-treated with Lead co-treated with Cadmium co-treated with Zinc co-treated with Mercury co-treated with Chromium co-treated with Manganese co-treated with Nickel] affects mitotic cell cycle process] which results in decreased mitotic G2 phase, in Epidermis, Cell Line (PMID 28035397)
- [[Copper co-treated with Lead co-treated with Cadmium co-treated with Zinc co-treated with Mercury co-treated with Chromium co-treated with Manganese co-treated with Nickel] affects mitotic cell cycle process] which results in increased mitotic S phase, in Epidermis, Cell Line (PMID 28035397)
- [[Cadmium Chloride results in increased abundance of Cadmium] which results in increased negative regulation of mitotic cell cycle] which results in increased mitotic G1 phase, in Neural Stem Cells, Cells, Cultured (PMID 31614173)
- [[Cadmium Chloride results in increased abundance of Cadmium] which results in increased negative regulation of mitotic cell cycle] which results in decreased mitotic S phase, in Neural Stem Cells, Cells, Cultured (PMID 31614173)
- [Cadmium Chloride results in increased abundance of Cadmium] which results in decreased monocyte differentiation, in Hematopoietic Stem Cells, Monocytes (PMID 29939372)
- [Cadmium Chloride results in increased abundance of Cadmium] which affects mRNA methylation, in Neurons, Cell Line, Tumor (PMID 36336035)
- [[Cadmium Chloride results in increased abundance of Cadmium] which affects mRNA methylation] which results in increased methylation of FIS1 mRNA, in Neurons, Cell Line, Tumor (PMID 36336035)
- [[[Cadmium Chloride results in increased abundance of Cadmium] which affects mRNA methylation] which results in increased methylation of FIS1 mRNA] which results in increased abundance of 6-methyladenine, in Neurons, Cell Line, Tumor (PMID 36336035)
- [Cadmium Chloride results in increased abundance of Cadmium] which results in decreased mRNA methylation, in Liver (PMID 37236586)
- [[Cadmium Chloride results in increased abundance of Cadmium] which results in decreased mRNA methylation] which results in increased abundance of 6-methyladenine, in Liver (PMID 37236586)
- Cadmium results in decreased multicellular organismal homeostasis, in Body Regions (PMID 31491373)
- [Cadmium results in decreased multicellular organismal homeostasis] which affects porphyrin-containing compound metabolic process, in Body Regions (PMID 31491373)
- [[Cadmium results in decreased multicellular organismal homeostasis] which affects porphyrin-containing compound metabolic process] which affects the abundance of Bilirubin, in Body Regions (PMID 31491373)
- [Cadmium results in decreased multicellular organismal homeostasis] which affects protein metabolic process, in Body Regions (PMID 31491373)
- Acetylcysteine affects the reaction [NFE2L2 protein affects the reaction [Cadmium results in increased multinuclear osteoclast differentiation]], in RAW 264.7 Cells (PMID 38896780)
- Acetylcysteine inhibits the reaction [Cadmium results in increased multinuclear osteoclast differentiation], in RAW 264.7 Cells (PMID 38896780)
- ACP5 protein inhibits the reaction [Cadmium results in increased multinuclear osteoclast differentiation], in Bone Marrow, Osteoclasts, Stem Cells, Cells, Cultured (PMID 38896780)
- Cadmium affects the reaction [NFE2L2 protein affects multinuclear osteoclast differentiation], in RAW 264.7 Cells (PMID 38896780)
- Cadmium results in increased multinuclear osteoclast differentiation, in Bone Marrow, Osteoclasts, Stem Cells, Cells, Cultured (PMID 38896780)
- Cadmium results in increased multinuclear osteoclast differentiation, in RAW 264.7 Cells (PMID 38896780)
- mitoquinone affects the reaction [NFE2L2 protein affects the reaction [Cadmium results in increased multinuclear osteoclast differentiation]], in RAW 264.7 Cells (PMID 38896780)
- mitoquinone inhibits the reaction [Cadmium results in increased multinuclear osteoclast differentiation], in RAW 264.7 Cells (PMID 38896780)
- NFE2L1 protein affects the reaction [Cadmium affects the reaction [NFE2L2 protein affects multinuclear osteoclast differentiation]], in RAW 264.7 Cells (PMID 38896780)
- NFE2L2 protein affects the reaction [Cadmium results in increased multinuclear osteoclast differentiation], in Bone Marrow, Osteoclasts, Stem Cells, Cells, Cultured (PMID 38896780)
- NFE2L2 protein affects the reaction [Cadmium results in increased multinuclear osteoclast differentiation], in RAW 264.7 Cells (PMID 38896780)
- Cadmium results in decreased NAD biosynthetic process, in Spermatozoa (PMID 27289041)
- [Cadmium Chloride results in increased abundance of Cadmium] which results in decreased NADH dehydrogenase (ubiquinone) activity, in Insulin-Secreting Cells, Cells, Cultured, Mitochondria (PMID 33038468)
- [Cadmium co-treated with Arsenic co-treated with Mercury co-treated with Diclofenac co-treated with flumequine] affects NADP metabolic process, in Liver (PMID 38945390)
- [[Cadmium co-treated with Arsenic co-treated with Mercury co-treated with Diclofenac co-treated with flumequine] affects NADP metabolic process] which results in increased abundance of NADP, in Liver (PMID 38945390)
- [Sodium Selenite co-treated with Cadmium co-treated with Arsenic co-treated with Mercury co-treated with Diclofenac co-treated with flumequine] affects NADP metabolic process, in Liver (PMID 38945390)
- [[Sodium Selenite co-treated with Cadmium co-treated with Arsenic co-treated with Mercury co-treated with Diclofenac co-treated with flumequine] affects NADP metabolic process] which results in increased abundance of NADP, in Liver (PMID 38945390)
- [Cadmium Chloride results in increased abundance of Cadmium] which results in increased necrotic cell death, in Tibia, Muscle, Skeletal (PMID 31048218)
- Cadmium results in increased necrotic cell death, in Liver (PMID 35934034)
- Cadmium results in increased necrotic cell death, in Cerebral Cortex, Astrocytes, Cells, Cultured (PMID 26248512)
- Cadmium results in increased necrotic cell death, in Skin, Fibroblasts, Cells, Cultured (PMID 27147508)
- sodium bisulfide inhibits the reaction [[Cadmium Chloride results in increased abundance of Cadmium] which results in increased necrotic cell death], in Tibia, Muscle, Skeletal (PMID 31048218)
- [Cadmium Chloride results in increased abundance of Cadmium] which results in increased negative regulation of alkaline phosphatase activity, in Bone and Bones, Osteoblasts (PMID 35772369)
- [Cadmium Chloride results in increased abundance of Cadmium] which results in increased negative regulation of cell population proliferation, in Dentate Gyrus, Adult Stem Cells, Neural Stem Cells, Cells, Cultured (PMID 31271426)
- [Cadmium Chloride results in increased abundance of Cadmium] which results in increased negative regulation of cell population proliferation, in Bone Marrow, Megakaryocyte Progenitor Cells (PMID 35134237)
- [Cadmium Chloride results in increased abundance of Cadmium] which results in increased negative regulation of cell population proliferation, in Embryo, Mammalian, Limb Buds, Cells, Cultured (PMID 26408417)
- JUN promotes the reaction [[Cadmium Chloride results in increased abundance of Cadmium] which results in increased negative regulation of cell population proliferation], in Embryo, Mammalian, Limb Buds, Cells, Cultured (PMID 26408417)
- [Cadmium Chloride results in increased abundance of Cadmium] which results in increased negative regulation of chondrocyte differentiation, in Embryo, Mammalian, Limb Buds, Cells, Cultured (PMID 26408417)
- JUN promotes the reaction [[Cadmium Chloride results in increased abundance of Cadmium] which results in increased negative regulation of chondrocyte differentiation], in Embryo, Mammalian, Limb Buds, Cells, Cultured (PMID 26408417)
- Cadmium results in increased negative regulation of embryonic development, in Embryo, Mammalian (PMID 29684212)
- [Cadmium Chloride results in increased abundance of Cadmium] which results in increased negative regulation of megakaryocyte differentiation, in Bone Marrow (PMID 35134237)
- THPO protein inhibits the reaction [[Cadmium Chloride results in increased abundance of Cadmium] which results in increased negative regulation of megakaryocyte differentiation], in Bone Marrow, Megakaryocyte Progenitor Cells (PMID 35134237)
- Cadmium results in increased negative regulation of meiotic cell cycle process involved in oocyte maturation, in Oocytes (PMID 29684212)
- [Cadmium Chloride results in increased abundance of Cadmium] which results in increased negative regulation of mitotic cell cycle, in Neural Stem Cells, Cells, Cultured (PMID 31614173)
- Cadmium results in increased negative regulation of neurogenesis, in Lateral Ventricles (PMID 33039505)
- Cadmium results in increased negative regulation of neurogenesis, in Olfactory Bulb (PMID 33039505)
- Cadmium results in increased negative regulation of neutrophil chemotaxis, in Skin, Neutrophils (PMID 28666365)
- Cadmium results in increased negative regulation of neutrophil extravasation, in Skin, Neutrophils (PMID 28666365)
- [Cadmium Chloride results in increased abundance of Cadmium] which results in increased negative regulation of placenta blood vessel development, in Embryo, Mammalian, Placenta (PMID 29373603)
- [Cadmium Chloride results in increased abundance of Cadmium] which results in increased negative regulation of platelet formation, in Serum, Blood Platelets (PMID 35134237)
- Cadmium results in increased negative regulation of release of sequestered calcium ion into cytosol, in Neutrophils (PMID 28666365)
- [APOE gene polymorphism results in increased susceptibility to [Cadmium Chloride results in increased abundance of Cadmium]] which results in decreased neurogenesis, in Hippocampus (PMID 31626305)
- [Cadmium Chloride results in increased abundance of Cadmium] which results in decreased neurogenesis, in Dentate Gyrus (PMID 31271426)
- Cadmium results in decreased neurogenesis, in Hippocampus (PMID 32617577)
- MAP2K5 inhibits the reaction [Cadmium results in decreased neurogenesis], in Hippocampus (PMID 32617577)
- [APOE gene polymorphism results in increased susceptibility to [Cadmium Chloride results in increased abundance of Cadmium]] which results in decreased neuron differentiation, in Hippocampus (PMID 31626305)
- [Cadmium Chloride results in increased abundance of Cadmium] which results in increased neuron differentiation, in Neural Stem Cells (PMID 33387572)
- [Cadmium Chloride results in increased abundance of Cadmium] which results in decreased neuron maturation, in Lateral Ventricles, Neural Stem Cells, Cells, Cultured (PMID 36114956)
- WNT5A protein inhibits the reaction [[Cadmium Chloride results in increased abundance of Cadmium] which results in decreased neuron maturation], in Lateral Ventricles, Neural Stem Cells, Cells, Cultured (PMID 36114956)
- [Cadmium Chloride results in increased abundance of Cadmium] which results in decreased neuron projection development, in Lateral Ventricles, Neural Stem Cells, Cells, Cultured (PMID 36114956)
- [Cadmium Chloride results in increased abundance of Cadmium] which results in decreased neutrophil differentiation, in Hematopoietic Stem Cells, Neutrophils (PMID 29939372)
- Cadmium affects neutrophil homeostasis, in Pulmonary Alveoli (PMID 27496894)
- [Cadmium Chloride results in increased abundance of Cadmium] which results in decreased nucleus organization, in Liver, Cell Line, Cell Nucleus (PMID 34952138)
- [Cadmium Chloride results in increased abundance of Cadmium] which results in decreased nucleus organization, in Liver, Cell Nucleus (PMID 34952138)
- Cadmium results in decreased olfactory learning, in Brain (PMID 29029324)
- Cadmium results in decreased olfactory learning, in Olfactory Pathways (PMID 33039505)
- [MAP2K5 protein mutant form results in increased activity of MAPK7 protein] inhibits the reaction [Cadmium results in decreased olfactory learning], in Olfactory Pathways (PMID 33039505)
- [Cadmium Chloride results in increased abundance of Cadmium] promotes the reaction [[TNFSF11 protein co-treated with CSF1R protein] results in increased osteoclast differentiation], in Bone Marrow, Monocytes, Cells, Cultured (PMID 32522522)
- [Cadmium Chloride results in increased abundance of Cadmium] which results in increased osteoclast differentiation, in Bone Marrow Cells (PMID 31793751)
- KN 93 inhibits the reaction [[Cadmium Chloride results in increased abundance of Cadmium] promotes the reaction [[TNFSF11 protein co-treated with CSF1R protein] results in increased osteoclast differentiation]], in Bone Marrow, Monocytes, Cells, Cultured (PMID 32522522)
- STO 609 inhibits the reaction [[Cadmium Chloride results in increased abundance of Cadmium] promotes the reaction [[TNFSF11 protein co-treated with CSF1R protein] results in increased osteoclast differentiation]], in Bone Marrow, Monocytes, Cells, Cultured (PMID 32522522)
- W 7 inhibits the reaction [[Cadmium Chloride results in increased abundance of Cadmium] promotes the reaction [[TNFSF11 protein co-treated with CSF1R protein] results in increased osteoclast differentiation]], in Bone Marrow, Monocytes, Cells, Cultured (PMID 32522522)
- Cadmium results in increased osteoclast proliferation, in Femur (PMID 38896780)
- NFE2L2 protein affects the reaction [Cadmium results in increased osteoclast proliferation], in Femur (PMID 38896780)
- [Cadmium Chloride results in increased abundance of Cadmium] which affects oxidative phosphorylation, in Lung (PMID 34481905)
- Cadmium results in increased peptidyl-cysteine oxidation, in Lung (PMID 24077948)
- Cadmium results in increased peptidyl-cysteine oxidation, in Lung, Fibroblasts (PMID 24077948)
- Acetylcysteine inhibits the reaction [[Cadmium Chloride results in increased abundance of Cadmium] which results in increased PERK-mediated unfolded protein response], in Embryo, Mammalian, Placenta (PMID 29373603)
- [Cadmium Chloride results in increased abundance of Cadmium] which results in increased PERK-mediated unfolded protein response, in Embryo, Mammalian, Placenta (PMID 29373603)
- [ABCG2 gene mutant form results in increased susceptibility to [Cadmium Chloride results in increased abundance of Cadmium]] which results in decreased placenta blood vessel development, in Embryo, Mammalian, Placenta, Blood Vessels (PMID 37941438)
- [Cadmium Chloride results in increased abundance of Cadmium] which results in decreased plasma membrane organization, in Neurons, Cell Line, Tumor (PMID 30614199)
- [Cadmium Chloride results in increased abundance of Cadmium] which affects porphyrin-containing compound metabolic process, in Lung (PMID 30529385)
- Cadmium results in increased positive regulation of apoptotic process, in Spleen (PMID 30985881)
- [Cadmium results in increased positive regulation of autophagy] which results in increased positive regulation of apoptotic process, in Spleen (PMID 30985881)
- Chloroquine inhibits the reaction [Cadmium results in increased positive regulation of apoptotic process], in Spleen (PMID 30985881)
- Cadmium results in increased positive regulation of autophagy, in Spleen (PMID 30985881)
- Cadmium results in increased positive regulation of cell volume, in Myocytes, Cardiac (PMID 29808276)
- ATF6 protein promotes the reaction [[Cadmium Chloride results in increased abundance of Cadmium] which results in increased positive regulation of endoplasmic reticulum stress-induced intrinsic apoptotic signaling pathway], in Spermatocytes, Cell Line (PMID 37261864)
- ATF6 protein promotes the reaction [[Cadmium Chloride results in increased abundance of Cadmium] which results in increased positive regulation of endoplasmic reticulum stress-induced intrinsic apoptotic signaling pathway], in Testis (PMID 37261864)
- [Cadmium Chloride results in increased abundance of Cadmium] which results in increased positive regulation of endoplasmic reticulum stress-induced intrinsic apoptotic signaling pathway, in Spermatocytes, Cell Line (PMID 37261864)
- [Cadmium Chloride results in increased abundance of Cadmium] which results in increased positive regulation of hippocampal neuron apoptotic process, in Dentate Gyrus, Adult Stem Cells, Neural Stem Cells, Cells, Cultured (PMID 31271426)
- pyrazolanthrone inhibits the reaction [[Cadmium Chloride results in increased abundance of Cadmium] which results in increased positive regulation of hippocampal neuron apoptotic process], in Dentate Gyrus, Adult Stem Cells, Neural Stem Cells, Cells, Cultured (PMID 31271426)
- [Cadmium Chloride results in increased abundance of Cadmium] which results in increased positive regulation of inflammatory response, in Lung (PMID 30529385)
- [Cadmium Chloride results in increased abundance of Cadmium] which results in increased positive regulation of non-canonical Wnt signaling pathway, in Hematopoietic Stem Cells (PMID 29939372)
- [[Cadmium Chloride results in increased abundance of Cadmium] which co-treated with TNFSF11 protein] results in increased positive regulation of osteoclast development, in RAW 264.7 Cells (PMID 35772369)
- LGR4 protein inhibits the reaction [[[Cadmium Chloride results in increased abundance of Cadmium] which co-treated with TNFSF11 protein] results in increased positive regulation of osteoclast development], in RAW 264.7 Cells (PMID 35772369)
- Cadmium results in increased positive regulation of p38MAPK cascade, in Hippocampus (PMID 24824807)
- Cadmium results in increased positive regulation of p38MAPK cascade, in Cerebral Cortex (PMID 24824807)
- [[Cadmium Chloride results in increased abundance of Cadmium] which results in increased positive regulation of response to endoplasmic reticulum stress] which results in increased abundance of Calcium, in Spermatocytes, Cell Line (PMID 37261864)
- [[Cadmium Chloride results in increased abundance of Cadmium] which results in increased positive regulation of response to endoplasmic reticulum stress] which results in increased abundance of Reactive Oxygen Species, in Spermatocytes, Cell Line (PMID 37261864)
- pyrazolanthrone inhibits the reaction [[Cadmium Chloride results in increased abundance of Cadmium] which results in increased positive regulation of response to endoplasmic reticulum stress], in Spermatocytes, Cell Line (PMID 37261864)
- SB 203580 inhibits the reaction [[Cadmium Chloride results in increased abundance of Cadmium] which results in increased positive regulation of response to endoplasmic reticulum stress], in Spermatocytes, Cell Line (PMID 37261864)
- U 0126 inhibits the reaction [[Cadmium Chloride results in increased abundance of Cadmium] which results in increased positive regulation of response to endoplasmic reticulum stress], in Spermatocytes, Cell Line (PMID 37261864)
- Cadmium results in increased potassium ion export across plasma membrane, in Skin, Fibroblasts, Cells, Cultured, Extracellular Fluid (PMID 27147508)
- Cadmium results in decreased proteasomal protein catabolic process, in Neurons (PMID 22995398)
- [Cadmium Chloride results in increased abundance of Cadmium] which results in increased protein lipidation, in Lung (PMID 36336208)
- Cadmium results in increased protein lipidation, in Tibia (PMID 37148155)
- Cadmium results in increased protein lipidation, in Osteocytes, Cell Line, Transformed (PMID 37148155)
- [Sirolimus co-treated with Cadmium] results in increased protein lipidation, in Osteocytes, Cell Line, Transformed (PMID 37148155)
- Cadmium results in increased protein localization to nucleus (PMID 24077948)
- Cytochalasin B inhibits the reaction [Cadmium results in increased protein localization to nucleus] (PMID 24077948)
- [Cadmium co-treated with Dietary Fats] results in increased protein modification process, in Heart (PMID 34875320)
- [[Cadmium co-treated with Dietary Fats] results in increased protein modification process] which results in increased abundance of 3-nitrotyrosine, in Heart (PMID 34875320)
- benzyloxycarbonylleucyl-leucyl-leucine aldehyde promotes the reaction [Cadmium results in increased protein ubiquitination], in RAW 264.7 Cells (PMID 31521246)
- Cadmium results in increased protein ubiquitination, in Fetus, Liver (PMID 29415948)
- Cadmium results in increased protein ubiquitination, in RAW 264.7 Cells (PMID 31521246)
- Cadmium affects purine nucleoside metabolic process, in Kidney (PMID 39842396)
- [Cadmium affects purine nucleoside metabolic process] which results in decreased abundance of Guanosine, in Kidney (PMID 39842396)
- [imidacloprid co-treated with Cadmium] affects purine nucleoside metabolic process, in Kidney (PMID 39842396)
- [[imidacloprid co-treated with Cadmium] affects purine nucleoside metabolic process] which results in decreased abundance of n-benzyl palmitamide, in Kidney (PMID 39842396)
- Cadmium affects purine nucleotide metabolic process, in Kidney (PMID 35100813)
- [Cadmium affects purine nucleotide metabolic process] which results in decreased abundance of NADP, in Kidney (PMID 35100813)
- [Cadmium co-treated with imidacloprid] affects purine nucleotide metabolic process, in Liver (PMID 39842396)
- [[Cadmium co-treated with imidacloprid] affects purine nucleotide metabolic process] which results in decreased abundance of Guanosine, in Liver (PMID 39842396)
- MIOX protein promotes the reaction [[Cadmium affects purine nucleotide metabolic process] which results in decreased abundance of NADP], in Kidney (PMID 35100813)
- Acetylcysteine inhibits the reaction [[Cadmium Chloride results in increased abundance of Cadmium] which results in increased reactive oxygen species biosynthetic process], in Leydig Cells, Cell Line (PMID 30796935)
- [Cadmium Chloride results in increased abundance of Cadmium] which results in increased reactive oxygen species biosynthetic process, in Leydig Cells, Cell Line (PMID 30796935)
- Cadmium results in increased reactive oxygen species biosynthetic process, in Ear, Inner, Cell Line (PMID 23548128)
- Cadmium results in increased reactive oxygen species biosynthetic process, in Brain (PMID 25464205)
- Cadmium results in increased reactive oxygen species biosynthetic process, in RAW 264.7 Cells (PMID 29111403)
- Rosmarinic Acid inhibits the reaction [Cadmium results in increased reactive oxygen species biosynthetic process], in Ear, Inner, Cell Line (PMID 23548128)
- Acetylcysteine inhibits the reaction [[Cadmium results in increased reactive oxygen species metabolic process] which results in increased abundance of Reactive Oxygen Species], in Leydig Cells, Cell Line, Transformed (PMID 32058163)
- [Cadmium Chloride results in increased abundance of Cadmium] which affects reactive oxygen species metabolic process, in Lung, Macrophages, Mitochondria (PMID 32917723)
